cyclin-dependent kinase inhibitor 2C
KEGG ortholog K06622
Symbol: CDKN2C, P18, INK4C

Pathways:
  Endocrine resistance (map01522)
  Cell cycle (map04110)
  Cushing syndrome (map04934)
  Human T-cell leukemia virus 1 infection (map05166)
  Transcriptional misregulation in cancer (map05202)

Genes in model organisms:
  Homo sapiens (human): CDKN2C
  Mus musculus (house mouse): Cdkn2c
  Rattus norvegicus (rat): Cdkn2c
  Danio rerio (zebrafish): cdkn2c

Cross-references:
  GO: 0004861

References:
  Canepa ET et al. INK4 proteins, a family of mammalian CDK inhibitors with novel biological functions. IUBMB Life 59:419-26 (2007) doi:10.1080/15216540701488358
  Blais A et al. Regulation of the human cyclin-dependent kinase inhibitor p18INK4c by the transcription factors E2F1 and Sp1. J Biol Chem 277:31679-93 (2002) doi:10.1074/jbc.M204554200
  Guan KL et al. Growth suppression by p18, a p16INK4/MTS1- and p14INK4B/MTS2-related CDK6 inhibitor, correlates with wild-type pRb function. Genes Dev 8:2939-52 (1994) PMID:8001816
